sulfolithocholic acid
Rattus norvegicus, Comparative Toxicogenomics Database, MeSH C014202

Interactions in context:
- sulfolithocholic acid binds to and results in decreased activity of GSTA4 protein (PMID 3954743)
- sulfolithocholic acid binds to and results in decreased activity of GSTM1 protein (PMID 3954743)
- sulfolithocholic acid binds to and results in decreased activity of GSTM2 protein (PMID 3954743)
